MNXR121897: reaction in the MetaNetX namespace

Reaction: 2 N(6)-biotinyl-L-lysine residue = a [biotin carboxyl-carrier-protein dimer]-N6-biotinyl-L-lysine
Mass and charge balanced.
Compounds:
- N(6)-biotinyl-L-lysine residue (MNXM145588; chebi:83144), C16H26N4O3S*2, charge 0, SMILES [*]N[C@@H](CCCCNC(=O)CCCC[C@@H]1SC[C@@H]2NC(=O)N[C@@H]21)C([*])=O
- a [biotin carboxyl-carrier-protein dimer]-N6-biotinyl-L-lysine (MNXM744101; metacycM:biotin-L-lysine-in-BCCP-dimers), C32H52N8O6S2*4, charge 0, SMILES [*]N[C@@H](CCCCNC(=O)CCCC[C@@H]1SC[C@@H]2NC(=O)N[C@@H]21)C([*])=O.[*]N[C@@H](CCCCNC(=O)CCCC[C@@H]1SC[C@@H]2NC(=O)N[C@@H]21)C([*])=O

The same reaction in each source database:
- MetaCyc RXN-7101: 2 a [biotin carboxyl-carrier protein]-N6-biotinyl-L-lysine => a [biotin carboxyl-carrier-protein dimer]-N6-biotinyl-L-lysine
- ModelSEED rxn44019: 2 Biotinylated-MadF-Proteins = biotin-L-lysine-in-BCCP-dimers
